Candidate Homo sapiens genes, from OCR of the figure and alias matching: FOXO1, FOXO3, FOXO4, FOXO6, IMPACT, RBM14, KANK2, CACYBP, TP53INP1, TSACC, RBM14-RBM4

Caption: Metabolic pathways of age-related metabolites in the rhizosphere of alfalfa. (A) Enrichment of important metabolic pathways. 2R and 2C are rhizosphere and bulk soils from the 2-year-old stand, respectively; 6R and 6C are rhizosphere and bulk soils from the 6-year-old stand, respectively. Each bubble represents a metabolic pathway, with its size and color representing pathway enrichment and impact values, respectively. Log10(P) values are obtained by pathway enrichment analysis, and pathway impact values are obtained by pathway topological analysis. (B) Major metabolic pathways in 6R soils. Age-related metabolites are marked in red color (↑ upregulation and ↓ downregulation)
Paper: Metabolic crosstalk between roots and rhizosphere drives alfalfa decline under continuous cropping. Yuanyuan Ma, et al. Front Plant Sci. 2024;15(NA). PMC11670254, F4
Pathway figure: Metabolic pathways of age-related metabolites in the rhizosphere of alfalfa
